RHEA:77499: 2-phenylacetaldehyde + hydrogen cyanide = (2S)-2-hydroxy-3-phenylpropanenitrile

Left side:
- 2-phenylacetaldehyde [phenylacetaldehyde]: CHEBI:16424; formula C8H8O, charge 0; SMILES O=CCc1ccccc1
- hydrogen cyanide: CHEBI:18407; formula CHN, charge 0; SMILES C#N
Right side:
- (2S)-2-hydroxy-3-phenylpropanenitrile: CHEBI:197323; formula C9H9NO, charge 0; SMILES N#C[C@@H](O)Cc1ccccc1
Reaction SMILES (left to right): [H]C(=O)CC1=CC=CC=C1.C#N>>N#C[C@@H](O)CC1=CC=CC=C1
Status: approved, chemically balanced.
Gene Ontology function: GO:0052892 aromatic (S)-hydroxynitrile lyase activity
Comment: Published in: Schmidt, M., Herve, S., Klempier, N. and Griengl, H. Preparation of optically active cyanohydrins using the (S)-hydroxynitrile lyase from Hevea brasiliensis. Tetrahedron 52 (1996) 7833–7840 DOI=10.1016/0040-4020(96)00354-7
Specific form of: an aromatic (S)-hydroxynitrile = an aromatic aldehyde + hydrogen cyanide (RHEA:54660)

Enzymes curated in Swiss-Prot (1 proteins, 1 organisms):
- Hevea brasiliensis (Para rubber tree) (Siphonia brasiliensis): HNL, (S)-hydroxynitrile lyase (P52704; experimental)
